Ponce-de-Léon2013 - Genome scale metabolic model for Blattabacterium cuenoti (iMP240) (BioModels MODEL1311070000): Alanine and Aspartate Metabolism
Organism: Blattabacterium cuenoti
2 reactions and 1 gene.

1. alanine racemase (ALAR), EC 5.1.1.1
   L-Alanine_C3H7NO2 <=> D-Alanine_C3H7NO2  (cytosol)

2. aspartate transaminase (ASPTA), EC 2.6.1.1
   2-Oxoglutarate_C5H4O5 + L-Aspartate_C4H6NO4 <=> L-Glutamate_C5H8NO4 + Oxaloacetate_C4H2O5  (cytosol)
   Genes: BLBBGE_355